2,4-dihydroxybenzophenone
Danio rerio, Comparative Toxicogenomics Database, MeSH C121479

2,4-dihydroxybenzophenone results in increased activity of protein:
- esr1, esr2a, esr2b (PMID 22045033)

Interactions in context:
- 2,4-dihydroxybenzophenone binds to and results in increased activity of ESR1 protein (PMID 33049310)
- 2,4-dihydroxybenzophenone binds to and results in increased activity of ESR2A protein (PMID 33049310)
- 2,4-dihydroxybenzophenone binds to and results in increased activity of ESR2B protein (PMID 33049310)
